Reaction: PMF (MNXM01) [side 1] + butane-1-sulfonate (MNXM730561) [side 1] = PMF (MNXM01) [side 2] + butane-1-sulfonate (MNXM730561) [side 2]
Mass and charge balanced. Transport between compartments.
Compounds:
- PMF (MNXM01; mnx:PMF), H, charge 1, SMILES [H+]
- butane-1-sulfonate (MNXM730561; chebi:61911), C4H9O3S, charge -1, SMILES CCCCS(=O)(=O)[O-]

The same reaction in each source database:
- ModelSEED: H+ [outside] + butanesulfonate [outside] = H+ [inside] + butanesulfonate [inside]

Names: butanesulfonate transport via proton symport

Source identifiers: ModelSEED rxn12559
MetaNetX MNXR137078
